kirrel1a (ZFIN:ZDB-GENE-040426-2126)
Organism: Danio rerio
Type: Gene Ontology causal activity model

Annotated activities:
- kirrel1a has identical protein binding [direct assay: PMID 18296487]
- kirrel1a acts causally upstream of or within glial cell development [mutant phenotype: PMID 30924555]
- kirrel1a acts causally upstream of or within retina development in camera-type eye [mutant phenotype: PMID 30924555]